C1ql2 (MGI:MGI:3032521)
GO-CAM causal activity model. Organism: Mus musculus.

Annotated activities:
- C1ql2 has identical protein binding [PMID 18783346]
- C1ql2 has protein binding; input C1ql4 [PMID 23449976]
- C1ql2 has protein binding [PMID 21262840]
Other statements:
- C1ql2 (located in extracellular region) [PMID 18783346]
- C1ql2 (part of protein-containing complex) [PMID 18783346]